Nucleoli;Nucleoli fibrillar center
Organism: Homo sapiens
Source: HPA subcellular, additional location

Members (2):
EN2, NONO